Endoplasmic Reticulum Stress and Oxidative Stress in Cell Fate Decision and Human Disease
Endoplasmic Reticulum Stress and Oxidative Stress in Cell Fate Decision and Human Disease. Stewart Siyan Cao, et al. Antioxid Redox Signal. 2014 Jul 20;21(3):396-413. PMC4076992, FIG. 2.

The mammalian UPR. In most mammalian cells, three UPR branches were identified: the PERK-eIF2α-ATF4-CHOP pathway, the IRE1α-XBP1 pathway, and the ATF6 pathway. The functions of the three pathways overlap and are redundant in many cell types. However, complete ablation of any of the three branches causes embryonic/perinatal death in mice, suggesting their unique and essential role at the physiological level. See “” section for details. ATF6, activating transcription factor 6; PERK, pancreatic ER eIF2α kinase; UPR, unfolded protein response.

Candidate Homo sapiens genes, from OCR of the figure and alias matching: TRAF2, EIF2A, XBP1, ATF4, ATF6
